Glycerol degradation via glycerol kinase pathway in Brucella ovis (strain ATCC 25840 / 63/290 / NCTC 10512)

Class: Polyol metabolism

Sub-pathway: sn-glycerol 3-phosphate from glycerol
Step 1 of 1: Glycerol kinase, gene glpK (BOV_A0386), UniProt A5VUC1, EC 2.7.1.30
  glycerol + ATP = sn-glycerol 3-phosphate + ADP + H(+) [RHEA:21644]
  Regulation: Inhibited by fructose 1,6-bisphosphate (FBP).
  Evidence for the pathway: by sequence model
